Reaction: GTP <-> Diphosphate + 3',5'-Cyclic GMP (SABIO-RK)

Dictyostelium discoideum: guanylate cyclase (EC 4.6.1.2).
  - GTP => 3',5'-Cyclic GMP + Diphosphate; rate law Michaelis-Menten; pH 7, 25 °C; Km(GTP) 0.000341 ± 6.6e-05 M, concentration(GTP) 5e-05 to 0.002 M, Vmax 2.05e-09 ± 1.333e-10 mol s^-1 g^-1
  - GTP => 3',5'-Cyclic GMP + Diphosphate; rate law Michaelis-Menten; pH 7, 25 °C; Km(GTP) 8.7e-05 ± 7e-06 M, Vmax 4.2e-09 ± 1.3e-09 mol s^-1 g^-1, concentration(GTP) 5e-05 to 0.002 M, concentration(GTP-gamma-S) 2.5e-05 M
  - GTP => Diphosphate + 3',5'-Cyclic GMP; rate law Michaelis-Menten; recombinant; pH 7; concentration(GTP-gamma-S) 5e-05 M, Km(GTP) 8.8e-05 M, concentration(GTP) 2.5e-05 to 0.0005 M
  - GTP => Diphosphate + 3',5'-Cyclic GMP; rate law Inhibition; pH 8, 22 °C; concentration(Ca2+) 0 to 5e-06 M, concentration(Mg2+) 0.002 M, Ki(Ca2+) 5e-08 M, concentration(GTP) 0.0005 M
  - GTP => Diphosphate + 3',5'-Cyclic GMP; rate law Inhibition; pH 8, 22 °C; Ki(Ca2+) 2e-07 M, concentration(Mg2+) 0.002 M, concentration(Ca2+) 0 to 5e-06 M, concentration(GTP) 0.0005 M
  - GTP => 3',5'-Cyclic GMP + Diphosphate; rate law Michaelis-Menten; pH 8, 22 °C; concentration(Mg2+) 0.002 M, Km(GTP) 0.00025 ± 5e-05 M, Vmax 1.15e-10 ± 1.167e-11 mol s^-1 g^-1
  - GTP => 3',5'-Cyclic GMP + Diphosphate; rate law Michaelis-Menten; pH 8, 22 °C; Vmax 2.667e-10 ± 5e-11 mol s^-1 g^-1, concentration(Mg2+) 0.002 M, Km(GTP) 0.000414 ± 0.00011 M
  - GTP => Diphosphate + 3',5'-Cyclic GMP; rate law Michaelis-Menten; pH 8, 22 °C; concentration(GTP-gamma-S) 5e-05 M, Vmax 1.633e-10 ± 1.667e-12 mol s^-1 g^-1, Km(GTP) 6.6e-05 ± 2e-06 M, concentration(Mg2+) 0.002 M
  - GTP => Diphosphate + 3',5'-Cyclic GMP; rate law Michaelis-Menten; pH 8, 22 °C; Km(GTP) 0.000112 ± 1e-05 M, concentration(Mg2+) 0.002 M, concentration(GTP-gamma-S) 5e-05 M, Vmax 4.5e-10 ± 1.667e-11 mol s^-1 g^-1
  - GTP => 3',5'-Cyclic GMP + Diphosphate; rate law Hill Cooperativity; pH 8, 22 °C; Hill coefficient(GTP-gamma-S) 1.7 ± 0.4, concentration(GTP-gamma-S) 0 to 5e-05 M, Activation constant(GTP-gamma-S) 1.1e-05 ± 2e-06 M, concentration(GTP) 0.0005 M, concentration(Mg2+) 0.002 M
Dictyostelium discoideum: guanylate cyclase (EC 4.6.1.2), gca (Q553Y7). Source: GTPgammaS regulation of a 12-transmembrane guanylyl cyclase is retained after mutation to an adenylyl cyclase (PMID 11522784).
  - GTP => 3',5'-Cyclic GMP + Diphosphate; rate law Michaelis-Menten; recombinant; pH 7; Km(GTP) 0.00034 M, concentration(GTP) 5e-05 to 0.0005 M, Vmax 1.25e-09 mol s^-1 g^-1
  - GTP => 3',5'-Cyclic GMP + Diphosphate; activated by GTP-gamma-S; rate law Michaelis-Menten; recombinant; pH 7; concentration(GTP-gamma-S) 5e-05 M, Km(GTP) 8.8e-05 M, concentration(GTP) 5e-05 to 0.0005 M, Vmax 1.875e-09 mol s^-1 g^-1
  - GTP => 3',5'-Cyclic GMP + Diphosphate; activated by GTP-gamma-S; rate law Activation; recombinant; pH 7; Activation constant(GTP-gamma-S) 5e-06 M, concentration(GTP-gamma-S) 0 to 0.0001 M, concentration(GTP) 0.0005 M
Dictyostelium discoideum: guanylate cyclase (EC 4.6.1.2), gca (Q553Y7). Source: Regulatory properties of magnesium-dependent guanylate cyclase in Dictyostelium discoideum membranes (PMID 2564393).
  - GTP => Diphosphate + 3',5'-Cyclic GMP; activated by GTP-gamma-S; inhibited by Ca2+
  values for wildtype, pH 7.0, 25.0 °C: Km(GTP) 0.000341 M, Km(GTP) 8.7e-05 M
Dictyostelium discoideum: guanylate cyclase (EC 4.6.1.2), sgcA (Q963L5). Source: Characterization of two unusual guanylyl cyclases from dictyostelium (PMID 11777934).
  - GTP => 3',5'-Cyclic GMP + Diphosphate; activated by Mg2+, GTP-gamma-S; rate law Hill Cooperativity; pH 8, 22 °C; concentration(GTP) 0.0005 M, Hill coefficient(GTP-gamma-S) 1.7 ± 0.4, concentration(Mg2+) 0.002 M, Activation constant(GTP-gamma-S) 8e-06 ± 2e-06 M, concentration(GTP-gamma-S) 0 to 5e-05 M